D-galacturonate degradation I

Organism: Escherichia coli K-12 MG1655
Source: EcoCyc 27.1

Steps:
1. aldehydo-D-galacturonate <=> D-tagaturonate (EC 5.3.1.12; GALACTUROISOM-RXN)
   enzyme: D-galacturonate isomerase, encoded by uxaC (b3092); inhibited by p-chloromercuribenzoate, o-phenanthroline, NaCN, L-cysteine, Cu2+, Zn2+, EDTA, 2-mercaptoethanol; Km aldehydo-D-galacturonate 1650 µM, D-tagaturonate 750 µM; evidence: experimental, PMID 13794771, 4594308, 13628636. Note: The equilibrium of the reversible reaction depends on the buffer conditions; in borate buffer, it lies at about 60% tagaturonate [PMID 13628636].
2. H+ + NADH + D-tagaturonate <=> NAD+ + D-altronate (EC 1.1.1.58; ALTRO-OXIDOREDUCT-RXN)
   enzyme: tagaturonate reductase, encoded by uxaB (b1521); inhibited by D-fructuronate (noncompetitive), D-mannonate (noncompetitive), p-chloromercuribenzoate, D-fructuronate (competitive), D-mannonate (competitive); Km NADPH 400 µM, D-altronate 90 µM, NAD+ 88 µM, NAD+ 110 µM, NADH 60 µM, D-tagaturonate 350 µM, NADH 85 µM, D-tagaturonate 670 µM, NAD+ 75 µM, D-altronate 53 µM; evidence: experimental, PMID 6755169, 4564054, 4351434, 6296052, 4402917. Note: NADPH can substitute for NADH at ~10% efficiency, but only in the direction of D-tagaturonate reduction [PMID 6755169].  The enzyme described in [PMID 14401695] was purified from E. coli ATCC 9637.
3. D-altronate => H2O + 2-dehydro-3-deoxy-D-gluconate (EC 4.2.1.7; ALTRODEHYDRAT-RXN)
   enzyme: D-altronate dehydratase, encoded by uxaA (b3091); activated by Fe2+, Mn2+; inhibited by D-arabinonate (competitive); Km D-altronate 800 µM; evidence: experimental, PMID 13831814, 6759855, 3038546, 6450743. Note: Higher concentrations of Mn2+ can substitute for Fe2+ to activate the enzyme [PMID 3038546].
4. 2-dehydro-3-deoxy-D-gluconate + ATP => H+ + 2-dehydro-3-deoxy-D-gluconate 6-phosphate + ADP (EC 2.7.1.178, 2.7.1.45; DEOXYGLUCONOKIN-RXN)
   enzyme: 2-dehydro-3-deoxygluconokinase, encoded by kdgK (b3526); cofactors: Mn2+; Km 2-dehydro-3-deoxy-D-gluconate 1000 µM; evidence: experimental, PMID 13813474, 4944816. Note: Although the enzyme is most active with Mn2+ as a cofactor, it can also operate with Mg2+ or Co2+ [PMID 13813474, 4944816].
5. 2-dehydro-3-deoxy-D-gluconate 6-phosphate => D-glyceraldehyde 3-phosphate + pyruvate (EC 4.1.2.55, 4.1.2.14; KDPGALDOL-RXN)
   enzyme: 2-keto-3-deoxygluconate 6-phosphate aldolase, encoded by eda (b1850); inhibited by D-glyceraldehyde 3-phosphate (competitive), D-gluconate 6-phosphate (competitive); Km 2-dehydro-3-deoxy-D-gluconate 6-phosphate 350 µM; kcat 2-dehydro-3-deoxy-D-gluconate 6-phosphate 283.8 /s; evidence: experimental, PMID 11094340, 4936448. Note: Physiologically, the KDPG aldolase activity of KHG/KDPG aldolase proceeds in the aldol cleavage direction of the pathways shown here. KDPG is a toxic metabolite [PMID 9503620]. In vitro, KDPG aldolase catalyzes a reversible reaction (aldol cleavage/aldol condensation). In the aldol condensation direction, KDPG aldolase activity is highly specific for aldehyde substrates with a D-configuration at C2 [PMID 11094340].

Genes (5): uxaC, uxaB, uxaA, kdgK, eda

Identifier: GALACTUROCAT-PWY
Synonyms: D-galacturonate catabolism; D-galacturonate degradation
Pathway class: D-Galacturonate Degradation
Part of: superpathway of hexuronide and hexuronate degradation
Linked pathways: pyruvate -> pyruvate decarboxylation to acetyl CoA I; D-glyceraldehyde 3-phosphate -> glycolysis I (from glucose 6-phosphate); D-tagaturonate -> L-galactonate degradation; D-galacturonate -> D-galacturonate transporter; 2-dehydro-3-deoxy-D-gluconate -> transport of 2-dehydro-3-deoxy-D-gluconate
Evidence: experimental

Summary:
E. coli can use the hexuronate D-galacturonate as the sole sources of carbon for growth. The enzymes of this pathway were first described in a series of publications by Ashwell et al. [PMID 13584413, 13794771, 14401695, 13831814, 13813474].

The initial step in the degradation of D-galacturonate is its isomerization to D-tagaturonate by D-galacturonate isomerase, an enzyme which can carry out the analogous function in the superpathway of β-D-glucuronosides degradation pathway. D-tagaturonate then undergoes an NADH-dependent reduction to D-altronate by altronate oxidoreductase. D-altronate dehydratase subsequently catalyzes dehydration to yield 2-dehydro-3-deoxy-D-gluconate. At this point, the superpathway of β-D-glucuronosides degradation and D-galacturonate degradation I pathways converge, and a common enzyme, 2-dehydro-3-deoxygluconokinase, phosphorylates 2-dehydro-3-deoxy-D-gluconate to yield 2-dehydro-3-deoxy-D-gluconate-6-phosphate, which enters central metabolism via the Entner-Doudoroff shunt.

Review: Mandrand-Berthelot, M.-A., Condemine, G., and Hugouvieux-Cotte-Pattat, N., EcoSal Module 3.4.2
